Cefotaxime (cpd04235) in ModelSEED biochemistry

formula C16H16N5O7S2, charge -1, mass 454.0; SMILES CO/N=C(/C(=O)N[C@@H]1C(=O)N2C(C(=O)[O-])=C(COC(C)=O)CS[C@H]12)c1csc(N)n1; InChIKey GPRBEKHLDVQUJE-VINNURBNSA-M

Synonyms: Claforan

KEGG C06885; MetaCyc CPD-9232

Formed in:
- H+ [outside] + Cefotaxime [inside] <=> H+ [inside] + Cefotaxime [outside] (rxn30464)